An enzyme

[Reaction]
2 3-amino-4-hydroxybenzoate + N-acetyl-L-cysteine + 2 O2 = grixazone B + 4 H2O + CO2

[Reactions in KEGG]
2 3-Amino-4-hydroxybenzoate + Acetylcysteine + 2 Oxygen <=> Grixazone B + 4 H2O + CO2 (R10720)

[Substrates]
3-amino-4-hydroxybenzoate; N-acetyl-L-cysteine; O2

[Products]
grixazone B; H2O; CO2

[Pathways]
Biosynthesis of various other secondary metabolites (map00997)
Metabolic pathways (map01100)
Biosynthesis of secondary metabolites (map01110)

The enzyme described above: grixazone synthase
EC 1.10.3.15
Class: Oxidoreductases > Acting on diphenols and related substances as donors > With oxygen as acceptor
Systematic name: 3-amino-4-hydroxybenzoate:N-acetyl-L-cysteine:oxygen oxidoreductase
Also called: GriF

[Comment]
A type 3 multi copper protein. The enzyme, isolated from the bacterium Streptomyces griseus, catalyses an 8 electron oxidation. Activation of the enzyme requires a copper chaperone (GriE). It also acts on 3-amino-4-hydroxybenzaldehyde, giving grixazone A. The second aldehyde group is presumably lost as formate. The enzyme also catalyses the reaction of EC 1.10.3.4 o-aminophenol oxidase.

[Orthologs]
grixazone synthase / o-aminophenol oxidase (griF, K20204)

[History]
EC 1.10.3.15 created 2014

[References]
Suzuki H et al. Novel benzene ring biosynthesis from C(3) and C(4) primary metabolites by two enzymes. J Biol Chem 281:36944-51 (2006) PMID:17003031
Le Roes-Hill M et al. Phenoxazinone synthase: what's in a name? Trends Biotechnol 27:248-58 (2009) PMID:19268377
